# Pea15 (proliferation and apoptosis adaptor protein 15A)

Organism: Mus musculus
Source: PhosphoSitePlus regulatory sites

Modified sites with a known effect (2):
- S104 phosphorylation: TKLTRIPsAKKYKDI | function: molecular association, regulation | process: cell cycle regulation | protein binding: ERK1 (disrupted); ERK2 (disrupted) | PMID 15917297
- S116 phosphorylation: KDIIRQPsEEEIIKL | function: molecular association, regulation | process: cell cycle regulation | protein binding: ERK1 (disrupted); ERK2 (disrupted) | PMID 15917297

Protein type: Apoptosis; Motility/polarity/chemotaxis
UniProt: Q62048
